Reaction: 4alpha-hydroxymethyl-4beta-methyl-5alpha-cholest-7-en-3beta-ol + 2 a reduced b-type cytochrome + O2 = 3beta-hydroxy-4beta-methyl-5alpha-cholest-7-ene-4alpha-carbaldehyde + 2 an oxidized b-type cytochrome + 2 H2O
Not balanced or not checked.
Compounds:
- 4alpha-hydroxymethyl-4beta-methyl-5alpha-cholest-7-en-3beta-ol (MNXM1370954; chebi:146140), C29H50O2, charge 0, SMILES CC(C)CCC[C@@H](C)[C@H]1CC[C@H]2C3=CC[C@H]4[C@](C)(CO)[C@@H](O)CC[C@]4(C)[C@H]3CC[C@]12C
- a reduced b-type cytochrome (MNXM726611; metacycM:Cytochromes-B-Reduced), C34H30FeN4O4*, charge -2, SMILES [*][Fe-2]123N4C5=CC6=[N+]1C(=CC1=C(C=C)C(C)=C(C=C7C(C)=C(CCC(=O)[O-])C(=[N+]72)C=C4C(CCC(=O)[O-])=C5C)N13)C(C)=C6C=C
- O2 (MNXM735438; chebi:15379), O2, charge 0, SMILES O=O
- 3beta-hydroxy-4beta-methyl-5alpha-cholest-7-ene-4alpha-carbaldehyde (MNXM726155; chebi:16286), C29H48O2, charge 0, SMILES CC(C)CCC[C@@H](C)[C@H]1CC[C@H]2C3=CC[C@H]4[C@](C)(C=O)[C@@H](O)CC[C@]4(C)[C@H]3CC[C@]12C
- an oxidized b-type cytochrome (MNXM726594; metacycM:Cytochromes-B-Oxidized), C34H30FeN4O4*, charge -1, SMILES [*][Fe-]123N4C5=CC6=[N+]1C(=CC1=C(C=C)C(C)=C(C=C7C(C)=C(CCC(=O)[O-])C(=[N+]72)C=C4C(CCC(=O)[O-])=C5C)N13)C(C)=C6C=C
- H2O (WATER; mnx:WATER), H2O, charge 0, SMILES [H]O[H]

The same reaction in each source database:
- MetaCyc: 4alpha-hydroxymethyl-4beta-methyl-5alpha-cholest-7-en-3beta-ol + 2 a ferrocytochrome b5 + dioxygen + 2 H+ => 3beta-hydroxy-4beta-methyl-5alpha-cholest-7-ene-4alpha-carbaldehyde + 2 a ferricytochrome b5 + 2 H2O

Names: methylsterol monooxygenase; 4,4-dimethyl-5alpha-cholest-7-en-3beta-ol,NAD(P)H:oxygen oxidoreductase (hydroxylating); 4,4-dimethyl-5alpha-cholest-7-en-3beta-ol,hydrogen-donor:oxygen oxidoreductase (hydroxylating); 4-methylsterol oxidase; methylsterol hydroxylase

Source identifiers: MetaCyc RXN-6271
MetaNetX MNXR121839
